Ligand: COL9A3
Organism: Homo sapiens
Protein name: Collagen alpha-3(IX) chain

Receptors in cell-cell communication lists:
1. MAG (Myelin-associated glycoprotein): listed by CellTalkDB, Cellinker (via LIANA), LIANA consensus, LRdb, NicheNet v2, OmniPath ligrecextra, Ramilowski 2015, connectomeDB2020, iTALK; secreted ligand; literature supported; PMID 32196115, 2446864
2. ITGA10+ITGB1: listed by CellChatDB (via LIANA), CellChatDB v2, CellPhoneDB (via LIANA), ICELLNET (via LIANA), LIANA consensus, OmniPath ligrecextra; COLLAGEN signalling; ecm-receptor; KEGG: hsa04512; PMID 15147720, 21421911, 16988024, 26857815
3. ITGA11+ITGB1: listed by CellChatDB (via LIANA), CellChatDB v2, CellPhoneDB (via LIANA), ICELLNET (via LIANA), LIANA consensus, OmniPath ligrecextra; COLLAGEN signalling; ecm-receptor; KEGG: hsa04512; PMID 15147720, 21421911, 16988024, 26857815
4. ITGA2+ITGB1: listed by CellChatDB (via LIANA), CellChatDB v2, CellPhoneDB (via LIANA), ICELLNET (via LIANA), LIANA consensus, OmniPath ligrecextra; COLLAGEN signalling; ecm-receptor; KEGG: hsa04512; PMID 15147720, 21421911, 16988024, 26857815
5. ITGA1+ITGB1: listed by CellChatDB (via LIANA), CellChatDB v2, CellPhoneDB (via LIANA), ICELLNET (via LIANA), LIANA consensus; COLLAGEN signalling; ecm-receptor; KEGG: hsa04512
6. CD44 (CD44 antigen): listed by CellChatDB (via LIANA), CellChatDB v2, LIANA consensus, OmniPath ligrecextra; COLLAGEN signalling; ecm-receptor; KEGG: hsa04512
7. GP6 (Platelet glycoprotein VI): listed by CellChatDB (via LIANA), CellChatDB v2, LIANA consensus, OmniPath ligrecextra; COLLAGEN signalling; ecm-receptor; KEGG: hsa04512
8. ITGA3+ITGB1: listed by CellChatDB (via LIANA), CellChatDB v2, LIANA consensus, OmniPath ligrecextra; COLLAGEN signalling; ecm-receptor; KEGG: hsa04512
9. ITGA9+ITGB1: listed by CellChatDB (via LIANA), CellChatDB v2, LIANA consensus, OmniPath ligrecextra; COLLAGEN signalling; ecm-receptor; KEGG: hsa04512
10. ITGAV+ITGB8: listed by CellChatDB (via LIANA), CellChatDB v2, LIANA consensus, OmniPath ligrecextra; COLLAGEN signalling; ecm-receptor; KEGG: hsa04512
11. ITGB1 (Integrin beta-1): listed by CellTalkDB, LRdb, NicheNet v2, OmniPath ligrecextra; PMID 32196115
12. SDC1 (Syndecan-1): listed by CellChatDB (via LIANA), CellChatDB v2, LIANA consensus, OmniPath ligrecextra; COLLAGEN signalling; ecm-receptor; KEGG: hsa04512
13. SDC4 (Syndecan-4): listed by CellChatDB (via LIANA), CellChatDB v2, OmniPath ligrecextra; COLLAGEN signalling; ecm-receptor; KEGG: hsa04512
14. ITGB1+ITGA1: listed by CellPhoneDB v5, ICELLNET v2; Adhesion by Collagen/Integrin; adhesion-adhesion; ECM interaction: COL; PMID 15147720, 26857815, 16988024, 21421911
15. ITGB1+ITGA10: listed by CellPhoneDB v5, ICELLNET v2; Adhesion by Collagen/Integrin; adhesion-adhesion; ECM interaction: COL; PMID 15147720, 26857815, 16988024, 21421911
16. ITGB1+ITGA11: listed by CellPhoneDB v5, ICELLNET v2; Adhesion by Collagen/Integrin; adhesion-adhesion; ECM interaction: COL; PMID 15147720, 26857815, 16988024, 21421911
17. ITGB1+ITGA2: listed by CellPhoneDB v5, ICELLNET v2; Adhesion by Collagen/Integrin; adhesion-adhesion; ECM interaction: COL; PMID 15147720, 26857815, 16988024, 21421911
18. ITGA1 (Integrin alpha-1): listed by NicheNet v2
19. ITGA10 (Integrin alpha-10): listed by NicheNet v2
20. ITGA11 (Integrin alpha-11): listed by NicheNet v2
21. ITGA2 (Integrin alpha-2): listed by NicheNet v2